Tnfrsf21
Organism: Mus musculus
Protein name: Tumor necrosis factor receptor superfamily member 21

Receptors in cell-cell communication lists:
- App (Amyloid-beta precursor protein): listed by Baccin 2020; most lists have ligand and receptor the other way round; membrane ligand; curators' verdict: incorrect